Edetic Acid
Danio rerio, Comparative Toxicogenomics Database, MeSH D004492

Effects on cell and tissue processes:
- [1-Methyl-4-phenyl-1,2,3,6-tetrahydropyridine affects amine metabolic process] which results in increased abundance of Edetic Acid, in Embryo, Nonmammalian (PMID 38925209)
- nicotinamide-beta-riboside inhibits the reaction [[1-Methyl-4-phenyl-1,2,3,6-tetrahydropyridine affects amine metabolic process] which results in increased abundance of Edetic Acid], in Embryo, Nonmammalian (PMID 38925209)
- Edetic Acid inhibits the reaction [Neomycin results in increased cell death], in Hair, Cells (PMID 25556122)
